Organism: Sulfurovum sp. (strain NBC37-1)

Sub-pathway: succinate from succinyl-CoA (ligase route)
Step 1 of 1: Succinate--CoA ligase [ADP-forming] subunit beta, gene sucC (SUN_0576), UniProt A6Q7S7, EC 6.2.1.5
  succinyl-CoA + ADP + phosphate => succinate + ATP + CoA [RHEA:17661]
  succinyl-CoA + GDP + phosphate => GTP + succinate + CoA [RHEA:22120]
  Cofactors: Mg(2+)
  Function: Succinyl-CoA synthetase functions in the citric acid cycle (TCA), coupling the hydrolysis of succinyl-CoA to the synthesis of either ATP or GTP and thus represents the only step of substrate-level phosphorylation in the TCA. The beta subunit provides nucleotide specificity of the enzyme and binds the substrate succinate, while the binding sites for coenzyme A and phosphate are found in the alpha subunit.
  Evidence for the pathway: by sequence model

Pathway: tricarboxylic acid cycle (carbohydrate metabolism) in Sulfurovum sp. (strain NBC37-1).
